Reaction class: C1c-C5a:*-*:C1c+C6a+O1a-C1c+C6a+O5a
KEGG reaction class RC00084 (atom-type changes at the reaction centre, the different atoms and the matched atoms)

[Substrate-product pairs]
* 4-Phospho-D-erythronate / 2-Oxo-3-hydroxy-4-phosphobutanoate
* D-Gluconic acid / 2-Keto-D-gluconic acid
* Oxaloglutarate / Homoisocitrate
* meso-Tartaric acid / 2-Hydroxy-3-oxosuccinate
* (R,R)-Tartaric acid / 2-Hydroxy-3-oxosuccinate
* 5-Dehydro-D-gluconate / 2,5-Didehydro-D-gluconate
* L-Idonate / 2-Dehydro-L-idonate
* (2S)-2-Isopropyl-3-oxosuccinate / (2R,3S)-3-Isopropylmalate
* 6-Phospho-D-gluconate / 6-Phospho-2-dehydro-D-gluconate
* (2S,3R)-2-Hydroxy-3-(indol-3-yl)butanoate / (R)-3-(Indol-3-yl)-2-oxobutyrate
* 2-Oxophytanate / L-2-Hydroxyphytanate
* Isocitrate / Oxalosuccinate

[Reactions]
* 4-Phospho-D-erythronate + NAD+ <=> 2-Oxo-3-hydroxy-4-phosphobutanoate + NADH + H+ (R04210)
* D-Gluconic acid + FAD <=> 2-Keto-D-gluconic acid + FADH2 (R01741)
* D-Gluconic acid + Acceptor <=> 2-Keto-D-gluconic acid + Reduced acceptor (R01742)
* Homoisocitrate + NAD+ <=> Oxaloglutarate + NADH + H+ (R04862)
* meso-Tartaric acid + NAD+ <=> 2-Hydroxy-3-oxosuccinate + NADH + H+ (R02545)
* (R,R)-Tartaric acid + NAD+ <=> 2-Hydroxy-3-oxosuccinate + NADH + H+ (R06180)
* 5-Dehydro-D-gluconate + NADP+ <=> 2,5-Didehydro-D-gluconate + NADPH + H+ (R08879)
* L-Idonate + NADP+ <=> 2-Dehydro-L-idonate + NADPH + H+ (R08880)
* (2R,3S)-3-Isopropylmalate + NAD+ <=> (2S)-2-Isopropyl-3-oxosuccinate + NADH + H+ (R04426)
* D-Gluconic acid + NADP+ <=> 2-Keto-D-gluconic acid + NADPH + H+ (R01739)
* 6-Phospho-D-gluconate + NAD+ <=> 6-Phospho-2-dehydro-D-gluconate + NADH + H+ (R02032)
* (2S,3R)-2-Hydroxy-3-(indol-3-yl)butanoate + NAD+ <=> (R)-3-(Indol-3-yl)-2-oxobutyrate + NADH + H+ (R11336)
* L-2-Hydroxyphytanate + Oxygen <=> 2-Oxophytanate + Hydrogen peroxide (R07151)
* Isocitrate + NADP+ <=> Oxalosuccinate + NADPH + H+ (R01899)
* 6-Phospho-D-gluconate + NADP+ <=> 6-Phospho-2-dehydro-D-gluconate + NADPH + H+ (R02034)

[Pathways]
* Citrate cycle (TCA cycle) (rn00020)
* Pentose phosphate pathway (rn00030)
* Valine, leucine and isoleucine biosynthesis (rn00290)
* Glyoxylate and dicarboxylate metabolism (rn00630)
* Vitamin B6 metabolism (rn00750)
* Metabolic pathways (rn01100)
* Biosynthesis of secondary metabolites (rn01110)
* Microbial metabolism in diverse environments (rn01120)
* 2-Oxocarboxylic acid metabolism (rn01210)
* Biosynthesis of cofactors (rn01240)

[Orthologs]
* isocitrate dehydrogenase [EC:1.1.1.42] (K00031)
* phosphogluconate 2-dehydrogenase [EC:1.1.1.43] (K00032)
* 3-isopropylmalate dehydrogenase [EC:1.1.1.85] (K00052)
* glyoxylate/hydroxypyruvate/2-ketogluconate reductase [EC:1.1.1.79 1.1.1.81 1.1.1.215] (K00090)
* erythronate-4-phosphate dehydrogenase [EC:1.1.1.290] (K03473)
* homoisocitrate dehydrogenase [EC:1.1.1.87] (K05824)
* gluconate 2-dehydrogenase (acceptor) , cytochrome c subunit [EC:1.1.99.3] (K06150)
* gluconate 2-dehydrogenase alpha chain [EC:1.1.99.3] (K06151)
* gluconate 2-dehydrogenase gamma chain [EC:1.1.99.3] (K06152)
* tartrate dehydrogenase/decarboxylase / D-malate dehydrogenase [EC:1.1.1.93 4.1.1.73 1.1.1.83] (K07246)
* methanogen homoisocitrate dehydrogenase [EC:1.1.1.87 1.1.1.-] (K10978)
* isocitrate--homoisocitrate dehydrogenase [EC:1.1.1.286] (K17753)
* 3-isopropylmalate/methylthioalkylmalate dehydrogenase [EC:1.1.1.85 1.1.1.-] (K21360)
* 2-ketogluconate reductase [EC:1.1.1.215] (K22229)
